Ortholog: homeobox protein goosecoid-like
KEGG ortholog K09325
Symbol: GSCL

[Functional classification]
  KEGG Orthology (KO) > Brite Hierarchies > Protein families: genetic information processing > Transcription factors
  Transcription factors > Eukaryotic type > Helix-turn-helix > Homeo domain Paired-related

[Genes in model organisms]
  Homo sapiens (human): GSC2
  Mus musculus (house mouse): Gsc2
  Rattus norvegicus (rat): Gsc2
  Danio rerio (zebrafish): 110439787

[References]
  Funke B et al. Characterization and mutation analysis of goosecoid-like (GSCL), a homeodomain-containing gene that maps to the critical region for VCFS/DGS on 22q11. Genomics 46:364-72 (1997) PMID:9441739
  Gottlieb S et al. The DiGeorge syndrome minimal critical region contains a goosecoid-like (GSCL) homeobox gene that is expressed early in human development. Am J Hum Genet 60:1194-201 (1997) PMID:9150167
